L-arginine biosynthesis in Nostoc punctiforme (strain ATCC 29133 / PCC 73102)

Class: Amino-acid biosynthesis

Sub-pathway: L-arginine from L-ornithine and carbamoyl phosphate
Step 1 of 3: Ornithine carbamoyltransferase, gene argF (Npun_F4480), UniProt O87319, EC 2.1.3.3
  carbamoyl phosphate + L-ornithine = L-citrulline + phosphate + H(+) [RHEA:19513]
  Location: Cytoplasm
Step 2 of 3: Argininosuccinate synthase, gene argG (Npun_R5563), UniProt B2J6U2, EC 6.3.4.5
  L-citrulline + L-aspartate + ATP = 2-(N(omega)-L-arginino)succinate + AMP + diphosphate + H(+) [RHEA:10932]
  Location: Cytoplasm
  Evidence for the pathway: by sequence model
Step 3 of 3: Argininosuccinate lyase, gene argH (Npun_F5831), UniProt Q9LAE5, EC 4.3.2.1
  2-(N(omega)-L-arginino)succinate = fumarate + L-arginine [RHEA:24020] PMID:11683360
  Location: Cytoplasm
  Evidence for the pathway: experimental (PMID:11683360)

Sub-pathway: N(2)-acetyl-L-ornithine from L-glutamate
Step 2 of 4: Acetylglutamate kinase, gene argB (Npun_R6289), UniProt B2IX33, EC 2.7.2.8
  N-acetyl-L-glutamate + ATP = N-acetyl-L-glutamyl 5-phosphate + ADP [RHEA:14629]
  Location: Cytoplasm
  Function: Catalyzes the ATP-dependent phosphorylation of N-acetyl-L-glutamate.
  Evidence for the pathway: by sequence model
